6 reactions in ModelSEED biochemistry, ordered through shared intermediates.

1. ATP + L-Glutamate <=> ADP + L-Glutamyl 5-phosphate
  ATP:L-glutamate 5-phosphotransferase, rxn00179; EC 2.7.2.11; dG'0 8.0 +/- 0.6 kcal/mol (eQuilibrator)
2. NADP + Phosphate + L-Glutamate5-semialdehyde <=> NADPH + H+ + L-Glutamyl 5-phosphate
  L-glutamate-5-semialdehyde:NADP+ 5-oxidoreductase (phosphorylating), rxn02373; EC 1.2.1.41; dG'0 3.4 +/- 0.4 kcal/mol (eQuilibrator)
3. L-Glutamate5-semialdehyde <=> H2O + H+ + 1-Pyrroline-5-carboxylate
  R03314, rxn02374
4. NADH + 2 H+ + 1-Pyrroline-5-carboxylate => NAD + L-Proline
  L-Proline:NAD+ 5-oxidoreductase, rxn00929; EC 1.5.1.2; dG'0 -5.7 +/- 2.1 kcal/mol (dGPredictor)
5. L-Proline + NAD-P-OR-NOP <=> 2 H+ + 1-Pyrroline-5-carboxylate + NADH-P-OR-NOP
  proline oxidase, rxn20650; EC 1.5.1.2
6. NADPH + 2 H+ + 1-Pyrroline-5-carboxylate => NADP + L-Proline
  L-Proline:NADP+ 5-oxidoreductase, rxn00931; EC 1.5.1.2; dG'0 -6.0 +/- 0.0 kcal/mol (openTECR)

Name of this MetaCyc pathway: L-proline biosynthesis I
Classes: L-proline Biosynthesis; Proteinogenic Amino Acid Biosynthesis; Amino Acid Biosynthesis
Contained in: L-proline biosynthesis III